Organism: Mus musculus
Source: PhosphoSitePlus regulatory sites

Modified sites with a known effect (2):
- Y307 phosphorylation: VTRRTPDyFL_____ | function: enzymatic activity, inhibited; activity, inhibited; phosphorylation; enzymatic activity, induced | process: cytoskeletal reorganization; cell motility, inhibited | note: astrocyte migration (motility) inhibited; induces eNOS dephosphorylation;  AB accumulation ;  activation of P38 MAPK abolishes astrocyte migration; PP2A activity inhibited | PMID 18208556; 22729898; 23579329; 23590304; 23630944; 25002528; 25394676; 27183589; 35331293
- L309 methylation: RRTPDYFl_______ | function: enzymatic activity, inhibited | process: cytoskeletal reorganization; cell motility, inhibited | note: astrocyte migration (motility) inhibited;  AB accumulation ;  activation of P38 MAPK abolishes astrocyte migration; PP2A activity inhibited | PMID 22729898

Protein: Ppp2ca (protein phosphatase 2 (formerly 2A), catalytic subunit, alpha isoform)
Protein type: EC 3.1.3.16; Motility/polarity/chemotaxis; PHOSPHATASE; Protein phosphatase, Ser/Thr (non-receptor)
UniProt: P63330
